Relations between molecules in a Homo sapiens pathway from INOH.
These relations were computed from reaction records, so a cited paper may support only one of the underlying steps. Where INOH names a whole class, such as kinases, every member is listed, tested or not.

Each of 4-Hydroxy-phenyl-pyruvic acid, 2-Oxo-glutaric acid, L-glutamic acid is consumed under control of TAT.
L-tyrosine is consumed under control of TAT [PMID 1973834].
Each of 4-Hydroxy-phenyl-pyruvic acid, L-glutamic acid is used to produce 2-Oxo-glutaric acid, L-tyrosine.
Each of 2-Oxo-glutaric acid, L-tyrosine is used to produce 4-Hydroxy-phenyl-pyruvic acid, L-glutamic acid.
TAT controls production of 2-Oxo-glutaric acid, 4-Hydroxy-phenyl-pyruvic acid, L-glutamic acid; L-tyrosine [PMID 1973834].
4-Hydroxy-phenyl-pyruvic acid reacts with L-glutamic acid.
2-Oxo-glutaric acid reacts with L-tyrosine.

Genes (1): TAT
Small molecules (4): 2-Oxo-glutaric acid; 4-Hydroxy-phenyl-pyruvic acid; L-glutamic acid; L-tyrosine

Pathway: 2-Oxo-glutaric acid + L-Tyrosine = L-Glutamic acid + 4-Hydroxy-phenyl-pyruvic acid ( Tyrosine metabolism )